Organism: Homo sapiens

Complexes listed under this subunit:
[this subunit] x3 [PDB; PDB:4o64]
BCOR, [this subunit], PCGF1 [PDB, hu.MAP; PDB:8hcu]

Subunit: KDM2B